Pathway figure: Schematic diagram modeling the role of the Sp1–p11–TASK1 triad in neurodegeneration
Paper: Sp1-regulated expression of p11 contributes to motor neuron degeneration by membrane insertion of TASK1. Victoria García-Morales, et al. Nat Commun. 2019;10:3784. PMC6706379, F10
Candidate Homo sapiens genes, from OCR of the figure and alias matching: SP1, KCNK3, NOS1

Caption: Schematic diagram modeling the role of the Sp1–p11–TASK1 triad in neurodegeneration. a Physiological expression of the transcription factor Sp1 maintains baseline levels of p11, which regulates IME by controlling TASK1 trafficking from the endoplasmic reticulum (ER) to the plasma membrane. p11–TASK1 complex dissociation is required to overcome ER retention and normal recycling of TASK1 to the surface. Under healthy conditions, when neuronal IME is fine-tuned, moderated Ca2+ influx, through GluRs and/or VSCCs, leads to physiological responses, which are controlled by mechanisms of intracellular Ca2+ buffering and extrusion. b In neurological conditions, over-expression and/or de novo expression of nNOS could be the switch on (star) to initiate a positive feedback loop that contributes to the degeneration and death of sick neurons. Usually, NO production in the nervous system is directed by Ca2+ influx driven by NMDA receptors. The calmodulin (CaM)–Ca2+ interaction, which is now enabled to activate nNOS, allows for the coupling of pathological NO synthesis to Ca2+ entry. NO reacts rapidly with the superoxide anion (O2−) to form the highly toxic product peroxynitrite (ONOO−) and/or promotes S-nitrosylation, triggering protein misfolding and aggregation, thus leading to neurotoxicity (omitted for simplicity). In addition, a persistent pathological concentration of NO, involving the sGC/PKG-RhoA/ROCK pathway (omitted for simplicity), induces Sp1 and stimulates the human p11 promoter depending on, at least, a Sp1-binding site (GC-box). Subsequent p11 upregulation sequesters TASK1 to the ER, thus disrupting the normal recycling of this subunit to the surface. This TASK1 uptake/replenishment unbalance enhances IME, which, in turn, increases the opening probability of VSCCs and, GluRs in the presence of glutamate, thereby exacerbating Ca2+ entry into the cell. Ca2+ overload might contribute to neurodegeneration and, finally, to neuron death. Whether NO of glial origin and/or other unidentified factors promote Sp1 expression/binding and/or p11 expression are not discarded and merit for further investigation
